D-alanyl carrier protein (gene DLTC, UniProt Q4L4U7, HMDBP13873); also called DCP, D-alanine--poly(phosphoribitol) ligase subunit 2

Organism: Staphylococcus haemolyticus JCSC1435
Specific function: Carrier protein involved in the D-alanylation of lipoteichoic acid (LTA). The loading of thioester-linked D-alanine onto DltC is catalyzed by D-alanine--D-alanyl carrier protein ligase DltA. The DltC-carried D-alanyl group is further transferred to cell membrane phosphatidylglycerol (PG) by forming an ester bond, probably catalyzed by DltD. D-alanylation of LTA plays an important role in modulating the properties of the cell wall in Gram-positive bacteria, influencing the net charge of the cell wall.
Domains: PP-binding (PF00550)

Associated metabolites
Lipoteichoic acid

Pathways
Cationic antimicrobial peptide (CAMP) resistance (map01503); D-Amino acid metabolism (map00470); lipoteichoic acid biosynthesis; Two-component system (map02020)

Gene Ontology
Biological process: lipoteichoic acid biosynthetic process; cell wall organization
Cellular component: cytoplasm
Molecular function: D-alanyl carrier activity

References
PMID 16237012